# chloride channel 7
KEGG ortholog K05016
Symbol: CLCN7

Pathways
  Lysosome (map04142)

Diseases
  Osteopetrosis (H00436)
  Hypopigmentation, organomegaly, and delayed myelination and development (H03034)

Functional classification
  KEGG Orthology (KO) > Brite Hierarchies > Protein families: metabolism > Protein phosphatases and associated proteins
  KEGG Orthology (KO) > Brite Hierarchies > Protein families: genetic information processing > Membrane trafficking
  KEGG Orthology (KO) > Brite Hierarchies > Protein families: signaling and cellular processes > Ion channels
  Protein phosphatases and associated proteins > Protein serine/threonine phosphatases > Phosphoprotein phosphatases (PPPs) > Protein phosphatase-1 > PP1-interacting proteins (PIPs)
  Membrane trafficking > Endosome - Lysosome transport > Others > Lysosomal membrane proteins
  Ion channels > Chloride channels > Chloride channel (CLC)

Genes in model organisms
  Homo sapiens (human): CLCN7
  Mus musculus (house mouse): Clcn7
  Drosophila melanogaster (fruit fly): ClC-b
  Caenorhabditis elegans (nematode): clh-6
  Arabidopsis thaliana (thale cress): CLC-B, CLC-D, AT5G33280, CLC-A, CLC-C
  Rattus norvegicus (rat): Clcn7
  Danio rerio (zebrafish): clcn7
  Oryza sativa japonica (Japanese rice): 107279829, 4329678, 4333804, 4337190, 4345218, 4352132, 9267520

Cross-references
  GO: 0005247
  TC: 2.A.49.3.1 2.A.49.3.2 2.A.49.3.3 2.A.49.3.5

References
  Brandt S and Jentsch TJ. ClC-6 and ClC-7 are two novel broadly expressed members of the CLC chloride channel family. FEBS Lett 377:15-20 (1995) PMID:8543009
